Regulon: liaR regulon
Species: Bacillus subtilis 168
Database: CoryneRegNet 7
Regulator gene: BSU_33080, two-component response regulator [YvqE] responding to cell wall stress

Targets (1):
Operon starting at BSU_09320
  - yhcY (BSU_09320), two-component sensor histidine kinase [YhcZ]: site TTTTTCTCATCCAAAAGTCTGAAAGAAAAT, experimental (DBTBS), PMID 16816187, 11717295
